MNXR199424: phospho-N-acetylmuramoyl-pentapeptide-transferase

Reaction: UMP (MNXM1104823) + Und-PP-MurNAc-L-Ala-gamma-D-Glu-meso-DAP-D-Ala-D-Lac (MNXM1559549) = di-trans,octa-cis-undecaprenyl phosphate (MNXM1372532) + UDP-N-acetyl-alpha-D-muramoyl-L-alanyl-gamma-D-glutamyl-meso-2,6-diaminopimeloyl-D-alanyl-D-lactate (MNXM1559548)
Mass and charge balanced.
Compounds:
- UMP (MNXM1104823; chebi:57865), C9H11N2O9P, charge -2, SMILES O=C1C=CN([C@@H]2O[C@H](COP(=O)([O-])[O-])[C@@H](O)[C@H]2O)C(=O)N1
- Und-PP-MurNAc-L-Ala-gamma-D-Glu-meso-DAP-D-Ala-D-Lac (MNXM1559549; metacycM:CPD-24847), C87H138N6O24P2, charge -4, SMILES CC(=O)N[C@H]1[C@@H](OP(=O)([O-])OP(=O)([O-])OC/C=C(/C)CC/C=C(/C)CC/C=C(/C)CC/C=C(/C)CC/C=C(/C)CC/C=C(/C)CC/C=C(/C)CC/C=C(/C)CC/C=C(\C)CC/C=C(\C)CCC=C(C)C)O[C@H](CO)[C@@H](O)[C@@H]1O[C@H](C)C(=O)N[C@@H](C)C(=O)N[C@H](CCC(=O)N[C@@H](CCC[C@@H]([NH3+])C(=O)[O-])C(=O)N[C@H](C)C(=O)O[C@H](C)C(=O)[O-])C(=O)[O-]
- di-trans,octa-cis-undecaprenyl phosphate (MNXM1372532; chebi:60392), C55H89O4P, charge -2, SMILES CC(C)=CCC/C(C)=C/CC/C(C)=C/CC/C(C)=C\CC/C(C)=C\CC/C(C)=C\CC/C(C)=C\CC/C(C)=C\CC/C(C)=C\CC/C(C)=C\CC/C(C)=C\COP(=O)([O-])[O-]
- UDP-N-acetyl-alpha-D-muramoyl-L-alanyl-gamma-D-glutamyl-meso-2,6-diaminopimeloyl-D-alanyl-D-lactate (MNXM1559548; metacycM:CPD-24846), C41H60N8O29P2, charge -4, SMILES CC(=O)N[C@H]1[C@@H](OP(=O)([O-])OP(=O)([O-])OC[C@H]2O[C@@H](N3C=CC(=O)NC3=O)[C@H](O)[C@@H]2O)O[C@H](CO)[C@@H](O)[C@@H]1O[C@H](C)C(=O)N[C@@H](C)C(=O)N[C@H](CCC(=O)N[C@@H](CCC[C@@H]([NH3+])C(=O)[O-])C(=O)N[C@H](C)C(=O)O[C@H](C)C(=O)[O-])C(=O)[O-]
EC numbers: 2.7.8.13 (phospho-N-acetylmuramoyl-pentapeptide-transferase)

The same reaction in each source database:
- MetaCyc RXN-22610: UDP-N-acetyl-alpha-D-muramoyl-L-alanyl-gamma-D-glutamyl-meso-2,6-diaminopimeloyl-D-alanyl-D-lactate + di-trans,octa-cis-undecaprenyl phosphate => Und-PP-MurNAc-L-Ala-gamma-D-Glu-meso-DAP-D-Ala-D-Lac + UMP
